# phycoerythrocyanin alpha chain
KEGG ortholog K02628
Symbol: pecA

## Pathways
- Photosynthesis - antenna proteins (map00196)
- Metabolic pathways (map01100)

## Functional classification
- KEGG Orthology (KO) > Brite Hierarchies > Protein families: metabolism > Photosynthesis proteins
- Photosynthesis proteins > Antenna proteins > Phycobilisome - Cyanobacteria, Red alga [OT] > Phycoerythrocyanin (PEC)
